D-glucarate degradation in Cereibacter sphaeroides (strain ATCC 17029 / ATH 2.4.9) (Rhodobacter sphaeroides)

Class: Carbohydrate acid metabolism

Sub-pathway: 2,5-dioxopentanoate from D-glucarate
Step 2 of 2: Probable 5-dehydro-4-deoxyglucarate dehydratase, gene Rsph17029_3393, UniProt A3PQ70, EC 4.2.1.41
  5-dehydro-4-deoxy-D-glucarate + H(+) = 2,5-dioxopentanoate + CO2 + H2O [RHEA:24608]
  Evidence for the pathway: by sequence model
